SNRPN: pathway-derived functional interactions
Reactome functional interaction network. Organism: Homo sapiens.

SNRPN acts on [catalysis, same complex, shared input] ACIN1, AQR, BCAS2, BUD13, BUD31, C9ORF78, CACTIN, CASC3, CCDC12, CDC5L, CRNKL1, CTNNBL1, CWC15, CWC22, CWC25, CWC27, CWF19L2, DDX41, DHX16, DHX35, DHX38, DHX8, EIF4A3, FAM32A, FAM50A, GCFC2, GPATCH1, GPKOW, HSPA8, ISY1, LENG1, MAGOH, MAGOHB, MFAP1, NKAP, NSRP1, PLRG1, PNN, PPIE, PPIG, PPIL1, PPIL2, PPIL3, PPIL4, PPWD1, PRCC, PRKRIP1, PRPF18, PRPF19, PRPF38A, RBM22, RBM8A, RBMX2, RNF113A, RNPS1, SAP18, SDE2, SLU7, SNIP1, SNW1, STEEP1, SYF2, TFIP11, UBL5, UPF3B, WBP4, WDR70, XAB2, YJU2, ZMAT2, ZNF830.
SNRPN acts on and is acted on by [catalysis, same complex, shared input] DHX15, PQBP1, WBP11.
SNRPN is acted on by [catalysis, same complex, shared input] DDX5, DHX9, FUS, GTF2F1, GTF2F2, HNRNPA1, HNRNPA2B1, HNRNPA3, HNRNPC, HNRNPD, HNRNPF, HNRNPH1, HNRNPH2, HNRNPK, HNRNPL, HNRNPM, HNRNPR, HNRNPU, HTATSF1, NCBP1, NCBP2, PCBP1, PCBP2, POLR2A, POLR2B, POLR2C, POLR2D, POLR2E, POLR2F, POLR2G, POLR2H, POLR2I, POLR2J, POLR2K, POLR2L, PRPF40A, PTBP1, RBM10, RBM25, RBM39, RBMX, SNRNP70, SNRPA, SNRPB, SNRPC, SNRPD1, SNRPD2, SNRPD3, SNRPE, SNRPF, SNRPG, SRRM2, SRRT, SRSF1, SRSF10, SRSF11, SRSF12, SRSF2, SRSF3, SRSF4, SRSF5, SRSF6, SRSF7, SRSF8, SRSF9, SUGP1, TRA2B, U2AF1, U2AF1L4, U2AF2, YBX1.
SNRPN is acted on by [catalysis, shared input] LUC7L3, RBM7, SF1.
SNRPN is functionally linked, without direction, to [same complex, shared input] ALYREF, CCAR1, CDC40, DDX23, DDX39B, DNAJC8, EFTUD2, IK, LSM2, LSM3, LSM4, LSM5, LSM6, LSM7, LSM8, MTREX, PPIH, PPP1R8, PRP4K, PRPF3, PRPF31, PRPF4, PRPF6, PRPF8, RBM42, RBM5, SART1, SMU1, SNRNP200, SNRNP27, SNRNP40, SNU13, SRRM1, TCERG1, TXNL4A, USP39.
SNRPN is functionally linked, without direction, to [same complex] CD2BP2, CHERP, CLP1, CPSF1, CPSF2, CPSF3, CPSF4, CPSF6, CPSF7, CSTF1, CSTF2, CSTF2T, CSTF3, DDX42, DDX46, ELAVL1, ELAVL2, FIP1L1, HNRNPA0, HNRNPUL1, NUDT21, PABPN1, PAPOLA, PCF11, PHF5A, PUF60, RBM17, SF3A1, SF3A2, SF3A3, SF3B1, SF3B2, SF3B3, SF3B4, SF3B5, SF3B6, SMNDC1, SNRPA1, SNRPB2, SYMPK, U2SURP, WDR33.